A pathway in Homo sapiens.

Steps of the pathway:
- KE793: Increase, Urinary bladder calculi leads to KE794: Increase, Cytotoxicity (urothelial cells)
- KE794: Increase, Cytotoxicity (urothelial cells) -- [Apoptosis modulation and signaling]
- KE794: Increase, Cytotoxicity (urothelial cells) leads to KE795: Increase, Regenerative cell proliferation (urothelial cells)
- KE795: Increase, Regenerative cell proliferation (urothelial cells) -- [Hallmark of cancer: sustaining proliferative signaling]
- KE795: Increase, Regenerative cell proliferation (urothelial cells) leads to KE796: Increase, Hyperplasia (urothelial)
- KE796: Increase, Hyperplasia (urothelial) leads to KE797: Increase, Adenomas/carcinomas (urothelial)

Pathway name: Urinary bladder calculi leading to urothelial papillomas and carcinomas
Organism: Homo sapiens. WikiPathways WP5669.
Classified as: kidney disease pathway; urothelial cell

Molecular Adverse Outcome Pathway for AOP 121, "Urinary bladder calculi leading to urothelial papillomas and carcinomas (in mouse and rat)". Key Event nodes and the relationships between them are from AOP-Wiki RDF 97191db (2026-08-01); the green pathway nodes are the molecular pathways mapped to each Key Event and approved in the molAOP Builder (snapshot 2026-08-13). The source AOP was developed in a non-human species; the mapped molecular pathways are human.

Linked pathways: Apoptosis modulation and signaling; Hallmark of cancer: sustaining proliferative signaling
Notes on components:
- [Apoptosis modulation and signaling]: molAOP Builder mapping: medium confidence, responsive connection; assessment relationship=responsive, basis=likely, specificity=includes, coverage=minor; approved 2026-08-11T11:49:25.408278
- [Hallmark of cancer: sustaining proliferative signaling]: molAOP Builder mapping: medium confidence, responsive connection; assessment relationship=responsive, basis=possible, specificity=includes, coverage=keysteps; approved 2026-08-11T11:49:20.921762
References:
- Martens M et al. (2022) Providing Adverse Outcome Pathways from the AOP-Wiki in a Semantic Web Format to Increase Usability and Accessibility of the Content Appl In Vitro Toxicol. PMID 35388368
- Martens M et al. (2018) Introducing WikiPathways as a Data-Source to Support Adverse Outcome Pathways for Regulatory Risk Assessment of Chemicals and Nanomaterials Front Genet. PMID 30622555